Curated chemical-gene interactions, Comparative Toxicogenomics Database
Organism: organism not stated

The compound binds to protein:
- AR (PMID 25349334)

Effects on cell and tissue processes:
- the compound results in increased positive regulation of intracellular estrogen receptor signaling pathway (PMID 30192161)

Compound: o,p'-DDT (MeSH C016340)
